# Arhgef9(splice variant CB2)-Gphn-Nlgn2 complex
Organism: Mus musculus
Source: CORUM 5.0

Subunits:
1. Arhgap32
2. Gphn
3. Nlgn2